MNXR194577: reaction in the MetaNetX namespace

Reaction: H2O2 (MNXM732620) + asc-omegaDeltaC7-CoA (MNXM746039) = O2 (MNXM735438) + asc-omegaC7-CoA (MNXM746018)
Mass and charge balanced.

The same reaction in each source database:
- Rhea 66220: asc-omegaC7-CoA + O2 = asc-omegaDeltaC7-CoA + H2O2
